npas4l (ZFIN:ZDB-GENE-070117-2515)
GO-CAM causal activity model. Organism: Danio rerio.

Annotated activities:
- npas4l acts causally upstream of or within hematopoietic stem cell differentiation [mutant phenotype: PMID 7588049]
- npas4l acts causally upstream of or within blood vessel development [mutant phenotype: PMID 27411634]
- npas4l acts causally upstream of or within regulation of transcription by RNA polymerase II [mutant phenotype: PMID 31097478]
- npas4l acts causally upstream of or within hematopoietic progenitor cell differentiation [mutant phenotype: PMID 7588049]
- npas4l acts causally upstream of or within myeloid cell differentiation [genetic interaction: PMID 22132109]
- npas4l acts causally upstream of or within primitive hemopoiesis [mutant phenotype: PMID 22132109]
- npas4l acts causally upstream of or within definitive hemopoiesis [mutant phenotype: PMID 22132109]
- npas4l acts causally upstream of or within negative regulation of cardioblast differentiation [mutant phenotype: PMID 17681136]
- npas4l acts causally upstream of or within endocardium development [mutant phenotype: PMID 7588049]
- npas4l acts causally upstream of or within vasculogenesis [mutant phenotype: PMID 22132109]
- npas4l acts causally upstream of or within regulation of endothelial cell differentiation [mutant phenotype: PMID 17531218]
- npas4l acts causally upstream of or within heart development [mutant phenotype: PMID 17537802]
- npas4l acts causally upstream of or within endothelial cell development [mutant phenotype: PMID 9053314]